Isopentenyl diphosphate biosynthesis via DXP pathway in Idiomarina loihiensis (strain ATCC BAA-735 / DSM 15497 / L2-TR)

Class: Isoprenoid biosynthesis

Sub-pathway: isopentenyl diphosphate from 1-deoxy-D-xylulose 5-phosphate
Step 1 of 6: 1-deoxy-D-xylulose 5-phosphate reductoisomerase, gene dxr (IL0839), UniProt Q5QUF4, EC 1.1.1.267
  1-deoxy-D-xylulose 5-phosphate + NADPH + H(+) => 2-C-methyl-D-erythritol 4-phosphate + NADP(+) [RHEA:13717]
  Cofactors: Mg(2+), Mn(2+)
  Evidence for the pathway: by sequence model
Step 2 of 6: 2-C-methyl-D-erythritol 4-phosphate cytidylyltransferase, gene ispD (IL0752), UniProt Q5QUC3, EC 2.7.7.60
  2-C-methyl-D-erythritol 4-phosphate + CTP + H(+) = 4-CDP-2-C-methyl-D-erythritol + diphosphate [RHEA:13429]
  Evidence for the pathway: by sequence model
Step 3 of 6: 4-diphosphocytidyl-2-C-methyl-D-erythritol kinase, gene ispE (IL0928), UniProt Q5QV06, EC 2.7.1.148
  4-CDP-2-C-methyl-D-erythritol + ATP = 4-CDP-2-C-methyl-D-erythritol 2-phosphate + ADP + H(+) [RHEA:18437]
  Function: Catalyzes the phosphorylation of the position 2 hydroxy group of 4-diphosphocytidyl-2C-methyl-D-erythritol.
  Evidence for the pathway: by sequence model
Step 4 of 6: 2-C-methyl-D-erythritol 2,4-cyclodiphosphate synthase, gene ispF (IL0751), UniProt Q5QUC4, EC 4.6.1.12
  4-CDP-2-C-methyl-D-erythritol 2-phosphate = 2-C-methyl-D-erythritol 2,4-cyclic diphosphate + CMP [RHEA:23864]
  Cofactors: a divalent metal cation
  Evidence for the pathway: by sequence model
Step 5 of 6: 4-hydroxy-3-methylbut-2-en-1-yl diphosphate synthase (flavodoxin), gene ispG (IL2034), UniProt Q5QYA9, EC 1.17.7.3
  (2E)-4-hydroxy-3-methylbut-2-enyl diphosphate + oxidized [flavodoxin] + H2O + 2 H(+) = 2-C-methyl-D-erythritol 2,4-cyclic diphosphate + reduced [flavodoxin] [RHEA:43604]
  Cofactors: [4Fe-4S] cluster
  Function: Converts 2C-methyl-D-erythritol 2,4-cyclodiphosphate (ME-2,4cPP) into 1-hydroxy-2-methyl-2-(E)-butenyl 4-diphosphate.
  Evidence for the pathway: by sequence model
Step 6 of 6: 4-hydroxy-3-methylbut-2-enyl diphosphate reductase, gene ispH (IL1125), UniProt Q5QZR7, EC 1.17.7.4
  isopentenyl diphosphate + 2 oxidized [2Fe-2S]-[ferredoxin] + H2O = (2E)-4-hydroxy-3-methylbut-2-enyl diphosphate + 2 reduced [2Fe-2S]-[ferredoxin] + 2 H(+) [RHEA:24488]
  dimethylallyl diphosphate + 2 oxidized [2Fe-2S]-[ferredoxin] + H2O = (2E)-4-hydroxy-3-methylbut-2-enyl diphosphate + 2 reduced [2Fe-2S]-[ferredoxin] + 2 H(+) [RHEA:24825]
  Cofactors: [4Fe-4S] cluster
  Function: Catalyzes the conversion of 1-hydroxy-2-methyl-2-(E)-butenyl 4-diphosphate (HMBPP) into a mixture of isopentenyl diphosphate (IPP) and dimethylallyl diphosphate (DMAPP). Acts in the terminal step of the DOXP/MEP pathway for isoprenoid precursor biosynthesis.
  Evidence for the pathway: by sequence model
